Pathway figure: Farnesoid X Receptor-Mediated Cytoplasmic Translocation of CRTC2 Disrupts CREB-BDNF Signaling in Hippocampal CA1 and Leads to the Development of Depression-Like Behaviors in Mice
Paper: Farnesoid X Receptor-Mediated Cytoplasmic Translocation of CRTC2 Disrupts CREB-BDNF Signaling in Hippocampal CA1 and Leads to the Development of Depression-Like Behaviors in Mice. Wenfeng Hu, et al. Int J Neuropsychopharmacol. 2020 Oct;23(10):673-686. PMC7727490, F8

Caption: A proposed scheme showing the regulation of the cyclic adenosine monophosphate response element-binding protein (CREB)-brain-derived neurotrophic factor (BDNF) signaling by neuronal farnesoid X receptor (FXR): on chronic unpredictable stress (CUS) stimulation, the increased FXR levels in CA1 drives the cytoplasmic translocation of cyclic adenosine monophosphate response element-binding protein-regulated transcription coactivator 2 (CRTC2) by targeting CREB, thereby impairing the CREB-BDNF signaling pathway and inducing depression-like behaviors in mice.
